EC 2.6.1.7, kynurenine---oxoglutarate transaminase (SABIO-RK enzyme)
Other names: L-kynurenine:2-oxoglutarate aminotransferase; kynurenine transaminase (cyclizing); kynurenine 2-oxoglutarate transaminase; kynurenine aminotransferase; L-kynurenine aminotransferase
Class: Transferases > Transferring nitrogenous groups > Transaminases (aminotransferases)

Reactions measured:
- 2-Oxoglutarate + L-Kynurenine <-> L-Glutamate + 4-(2-Aminophenyl)-2,4-dioxobutanoate
- 2-Oxoglutarate + 3-Hydroxy-L-kynurenine <-> L-Glutamate + 4-(2-Amino-3-hydroxyphenyl)-2,4-dioxobutanoate
- 2-Oxobutyrate + Alanine <-> Pyruvate + Aminobutyrate
- 2-Oxobutyrate + Asparagine <-> Aminobutyrate + Ketoacid
- 2-Oxobutyrate + Cysteine <-> Aminobutyrate + Ketoacid
- 2-Oxobutyrate + Glutamine <-> Aminobutyrate + Ketoacid
- 2-Oxobutyrate + Histidine <-> Aminobutyrate + Ketoacid
- 2-Oxobutyrate + Leucine <-> Aminobutyrate + Ketoacid
- 2-Oxobutyrate + Methionine <-> Aminobutyrate + Ketoacid
- 2-Oxobutyrate + Phenylalanine <-> Aminobutyrate + Ketoacid
- 2-Oxobutyrate + Serine <-> Aminobutyrate + Ketoacid
- 2-Oxobutyrate + Tryptophan <-> Aminobutyrate + Ketoacid
- 2-Oxobutyrate + Tyrosine <-> Aminobutyrate + Ketoacid
- 2-Oxoadipate + L-Kynurenine <-> L-2-Aminoadipate + 4-(2-Aminophenyl)-2,4-dioxobutanoate
- Oxaloacetate + L-Kynurenine <-> L-Aspartate + 4-(2-Aminophenyl)-2,4-dioxobutanoate
- 2-Oxoglutarate + 3-Hydroxykynurenine <-> L-Glutamate + 4-(2-Amino-3-hydroxyphenyl)-2,4-dioxobutanoate
- 2-Oxoadipate + 3-Hydroxykynurenine <-> L-2-Aminoadipate + 4-(2-Amino-3-hydroxyphenyl)-2,4-dioxobutanoate
- Oxaloacetate + 3-Hydroxykynurenine <-> L-Aspartate + 4-(2-Amino-3-hydroxyphenyl)-2,4-dioxobutanoate
- Glyoxylate + L-Kynurenine <-> Glycine + 4-(2-Aminophenyl)-2,4-dioxobutanoate
- Glycine + 2-Oxoglutarate <-> L-Glutamate + Glyoxylate
- L-Tyrosine + Glyoxylate <-> Glycine + 3-(4-Hydroxyphenyl)pyruvate
- L-Tryptophan + Glyoxylate <-> Glycine + Indolepyruvate
- L-Leucine + Glyoxylate <-> Glycine + 4-Methyl-2-oxopentanoate
- Glyoxylate + 3-Hydroxy-L-kynurenine <-> H2O + Glycine + Xanthurenic acid
- Glyoxylate + Aminobutyrate <-> Glycine + Succinate semialdehyde
- L-Alanine + Glyoxylate <-> Pyruvate + Glycine
- 2-Oxohexanoate + L-Kynurenine <-> Unknown + 4-(2-Aminophenyl)-2,4-dioxobutanoate
- Phenylpyruvate + L-Kynurenine <-> Unknown + 4-(2-Aminophenyl)-2,4-dioxobutanoate
- L-Kynurenine + 4-Methylthio-2-oxobutanoate <-> Unknown + 4-(2-Aminophenyl)-2,4-dioxobutanoate
- 3-Mercaptopyruvate + L-Kynurenine <-> Unknown + 4-(2-Aminophenyl)-2,4-dioxobutanoate
- L-Kynurenine + Indolepyruvate <-> Unknown + 4-(2-Aminophenyl)-2,4-dioxobutanoate
- 2-Oxopentanoate + L-Kynurenine <-> Unknown + 4-(2-Aminophenyl)-2,4-dioxobutanoate
- L-Kynurenine + 2-Oxoleucine <-> Unknown + 4-(2-Aminophenyl)-2,4-dioxobutanoate
- 2-Oxobutyrate + L-Kynurenine <-> Unknown + 4-(2-Aminophenyl)-2,4-dioxobutanoate
- L-Kynurenine + Hydroxyphenylpyruvate <-> Unknown + 4-(2-Aminophenyl)-2,4-dioxobutanoate
- 2-Oxoadipate + L-Kynurenine <-> Unknown + 4-(2-Aminophenyl)-2,4-dioxobutanoate
- L-Kynurenine + 2-Oxovaline <-> Unknown + 4-(2-Aminophenyl)-2,4-dioxobutanoate
- L-Kynurenine + 3-Methyl-2-oxopentanoate <-> Unknown + 4-(2-Aminophenyl)-2,4-dioxobutanoate
- Pyruvate + L-Kynurenine <-> L-Alanine + Kynurenate
- L-Phenylalanine + Glyoxylate <-> Glycine + Phenylpyruvate
- 2-Oxoglutarate + L-Kynurenine <-> H2O + L-Glutamate + Kynurenate